MACC1: pathway-derived functional interactions
Reactome functional interaction network. Organism: Homo sapiens.

MACC1 is acted on by [expression control] GATA2, IRF4, JUN, SIX5, TAL1.